Acetaminophen (APAP) metabolic pathway
Mitochondrial–Lysosomal Axis in Acetaminophen Hepatotoxicity. Anna Moles, et al. Front Pharmacol. 2018;9:453. PMC5968389, F1

Acetaminophen (APAP) metabolic pathway. APAP is metabolized in the hepatocyte through three different pathways. 2% is excreted through the urine unchanged, 85–90% is converted in glucuronidated and sulfated non-toxic metabolites and 10% is oxidized by cytochrome CYP2E1 generating the highly reactive and toxic metabolite N-acetyl-p-benzoquinone imine (NAPQI). NAPQI is then conjugated with gluthatione (GSH) resulting in non-toxic metabolites. During APAP overdose or susceptible in patients, as the ones with chronic liver disease, glucuronidation and sulfation pathways become saturated and more APAP is metabolized through CYP2E1 which increases NAPQI generation depleting GSH liver stores. Free unconjugated NAPQI reacts with proteins generating NAPQI-protein adducts in hepatocytes leading to mitochondrial dysfunction and cell death.

Automatic matches of the figure's words to Mus musculus gene names (unchecked): oh, Cyp2e1, 11T, App, ap, Aap
